# Probable ATP-dependent RNA helicase DDX20 (gene DDX20, UniProt Q9UHI6, HMDBP11664, locus 1p21.1-p13.2); also called Component of gems 3, DEAD box protein 20, DEAD box protein DP 103, Gemin-3

Organism: Homo sapiens
EC: 3.6.1.15, 3.6.4.13
Specific function: The SMN complex plays an essential role in spliceosomal snRNP assembly in the cytoplasm and is required for pre-mRNA splicing in the nucleus. It may also play a role in the metabolism of snoRNPs.

## Pathways
Nucleocytoplasmic transport (map03013)

## Associated metabolites
Adenosine triphosphate; Water; ADP; Phosphate

## Gene Ontology
Biological process: negative regulation of transcription from RNA polymerase II promoter; ncRNA metabolic process; induction of apoptosis; positive regulation of apoptotic process; assembly of spliceosomal tri-snRNP
Cellular component: Cajal body; spliceosomal complex; transcriptional repressor complex; cytosol; cytoskeleton; nucleoplasm
Molecular function: ATP binding; DNA binding; ATP-dependent RNA helicase activity